# ADRBK2 (G protein-coupled receptor kinase 3)

Organism: Homo sapiens
Source: iPTMnet

Substrates (phosphorylation sites) (3):
- BDKRB2 (bradykinin receptor B2): S366 (HPRD); S373 (HPRD); S375 (HPRD); PMID 11517230
- OPRM1 (opioid receptor mu 1): T182 (HPRD); PMID 11060299
- CCR5 (C-C motif chemokine receptor 5): S336 (HPRD); S337 (HPRD); S342 (HPRD); S349 (HPRD); PMID 10085131
